Organism: Pseudomonas aeruginosa PAO1
Source: PAMDB

Proteins
Inosine-5'-monophosphate dehydrogenase (guaB, PA3770); Multifunctional protein surE (surE, PA3625); Xanthine dehydrogenase molybdenum-binding subunit (xdhA, PA1524); Xanthine dehydrogenase FAD-binding subunit (xdhB, PA1523); HsiC3 uricase PuuD (hsiC3, PA2366)

Metabolites
2-oxo-4-hydroxy-4-carboxy-5-ureidoimidazoline; (S)-(+)-allantoin; CO2; oxygen; 5-hydroxyisourate; hydrogen+peroxide; urate; alpha-D-ribose-1-phosphate; xanthine; xanthosine; phosphate; NAD+; H2O; IMP; XMP; NADH; H+

Pathway: ureide biosynthesis (URSIN-PWY)